# Hydroxyethylthiazole kinase (thiM, b2104, UniProt P76423); also called 4-methyl-5-beta-hydroxyethylthiazole kinase, TH kinase, Thz kinase

Organism: Escherichia coli K-12 MG1655
EC: 2.7.1.50
General function: Involved in hydroxyethylthiazole kinase activity
Specific function: ATP + 4-methyl-5-(2-hydroxyethyl)thiazole = ADP + 4-methyl-5-(2-phosphonooxyethyl)thiazole

## Metabolites
4-Methyl-5-(2-phosphoethyl)-thiazole; 5-(2-Hydroxyethyl)-4-methylthiazole; Adenosine triphosphate; ADP; Hydrogen ion

## Gene Ontology
Function: catalytic activity; hydroxyethylthiazole kinase activity; kinase activity; transferase activity; transferase activity, transferring phosphorus-containing groups
Process: cellular aromatic compound metabolic process; cellular metabolic process; metabolic process; thiamin and derivative metabolic process; thiamin biosynthetic process; thiamin metabolic process

## References
PMID 9278503, PMID 16738553, PMID 9097040, PMID 10075431